Brompheniramine
KEGG compound C06857

## Properties
* Formula: C16H19BrN2
* Exact mass: 318.0732
* Mol weight: 319.24

## Comment
* Same as: D07543

## Cross-references
* CAS: 86-22-6
* PubChem: 9075
* ChEBI: 3183
* J-GLOBAL: J4.936K
